Gls2 (MGI:MGI:2143539)
GO-CAM causal activity model. Organism: Mus musculus.

Annotated activities:
- Gls2 acts causally upstream of or within regulation of apoptotic process [GO_REF:0000008]
- Gls2 acts causally upstream of or within reactive oxygen species metabolic process [GO_REF:0000008]
Other statements:
- Gls2 (located in mitochondrion) [PMID 18614015]